# 11,12,15-THETA
KEGG compound C14782
Also called: 11,12,15-Trihydroxyicosatrienoic acid; (5Z,8Z,13E)-(15S)-11,12,15-Trihydroxyeicosa-5,8,12-trienoic acid; (5Z,8Z,13E)-(15S)-11,12,15-Trihydroxyicosa-5,8,12-trienoic acid

Properties
- Formula: C20H34O5
- Exact mass: 354.2406
- Mol weight: 354.48

Reactions
- 15H-11,12-EETA + H2O <=> 11,12,15-THETA (R07044, EC 1.14.14.1)

Pathways
- Arachidonic acid metabolism (map00590)
- Metabolic pathways (map01100)

Classification
- Lipids > FA  Fatty acyls > FA03 Eicosanoids > FA0305 Hydroxy/hydroperoxyeicosatrienoic acids

Cross-references
- PubChem: 17395780
- ChEBI: 34128
- LIPIDMAPS: LMFA03050017
- NIKKAJI: J2.323.051H
